Dopamine D4 receptor (gene dopamine D4 receptor, UniProt Q99586, HMDBP10827)

Organism: Homo sapiens
General function: Involved in G-protein coupled receptor protein signaling pathway
Domains: 7tm_1 (PF00001)

Associated metabolites
Dopamine

Gene Ontology
Component: cell part; membrane part; intrinsic to membrane; integral to membrane
Process: signaling; signaling pathway; cell surface receptor linked signaling pathway; g-protein coupled receptor protein signaling pathway

References
PMID 8746407